Synthetic Formatotrophs for One‐Carbon Biorefinery
Synthetic Formatotrophs for One‐Carbon Biorefinery. Junho Bang, et al. Adv Sci (Weinh). 2021 Jun;8(12):2100199. PMC8224422, F2

Synthetic pathways for FA or FA and CO2 assimilations. a) Fls pathway, b) SACA pathway, c) rTHF‐rgcv pathway, d) modified serine cycle, and e) synthetic homoserine cycle. All of the synthetic FA assimilation pathways reported to date are shown. Pathways in blue‐colored boxes are developed using de novo enzymes. Pathways in green‐colored boxes are developed by reconstruction of FA assimilation pathways. Enzymes involved in the synthetic pathways are indicated in blue. Abbreviations are: 2‐OG, 2‐oxoglutarate; 5,10‐CH2—THF, 5,10‐methylenetetrahydrofolate; 5,10‐CH=THF, 5,10‐methenyltetrahydrofolate; 10‐CHO—THF, 10‐formyltetrahydrofolate; Acdh, acetaldehyde dehydrogenase; Acetyl‐P, acetyl‐phosphate; Acps, acetyl‐phosphate synthase; Acs, acetyl‐CoA synthase; Agt, alanine‐glyoxylate transaminase; Dhak, dihydroxyacetone kinase; FA, formic acid; FALD, formaldehyde; DHA, dihydroxyacetone; DHAP, dihydroxyacetone‐phosphate; Fch, 5,10‐CH=THF cyclohydrolase; Fls, formolase; Ftl, formate‐tetrahydrofolate ligase; GALD, glycolaldehyde; Gals, glycolaldehyde synthase; GcvTHP, gcv complex; Gldh, glutamate dehydrogenase; GlyA, serine hydroxymethyltransferase; Gpt, glutamate‐pyruvate transaminase; Hal, 4‐hydroxy‐2‐oxobutanoate aldolase; Hat, 4‐hydroxy‐2‐oxobutanoate aminotransferase; Hsk, homoserine kinase; Lpd, lipoamide dehydrogenase; Lta, threonine aldolase; Mcl, malyl‐CoA lyase; Mdh, malate dehydrogenase; MeOH, methanol; Mtd, 5,10‐CH2—THF dehydrogenase; Mtk, malate thiokinase; OAA, oxaloacetate; PEP, phosphoenolpyruvate; Pfl, pyruvate formate lyase; Ppc, phosphoenolpyruvate carboxylase; Pps, phosphoenolpyruvate synthase; Pta, phosphate acetyltransferase; Sal, serine aldolase; Sda, serine deaminase; THF, tetrahydrofolate; Ts, threonine synthase.

Automatic matches of the figure's words to Homo sapiens gene names (unchecked): F2, GAL, GPT, LTA, HAL
